Regulog: IolR - Bacillales
Species: Bacillales
Database: RegPrecise 3
Biological process: Inositol utilization
Effector: 2-deoxy-5-keto-D-gluconate 6-phosphate
Regulator family: DeoR
Regulator type: Transcription factor
Regulation mode: repressor
Genomes: Bacillus clausii KSM-K16 (10 genes); Bacillus subtilis subsp. subtilis str. 168 (12 genes); Bacillus licheniformis DSM 13 (12 genes); Bacillus amyloliquefaciens FZB42 (12 genes)
Most common sites: TAACCAACAAATGATCAAAAAG, CTTTTTGATCATTTGTTGGTTA, ACTATTGATTAACTTTTGGTTT, TAACCAAGAAATGACCAAAAAG, TAACCAAGAAGTGACCAAAACA, ATTATTGGTTAACTTTTGGGTT

Regulated gene orthologs, most conserved first:
- iolA (Methylmalonate-semialdehyde dehydrogenase (EC 1.2.1.27)): 4 of 4 genomes (ABC0422, BSU39760, BLi04251, RBAM_036780)
- iolB (5-deoxy-glucuronate isomerase (EC 5.3.1.-)): 4 of 4 genomes (ABC0423, BSU39750, BLi04250, RBAM_036770)
- iolC (5-keto-2-deoxygluconokinase (EC 2.7.1.92)): 4 of 4 genomes (ABC0424, BSU39740, BLi04249, RBAM_036760)
- iolD (3D-(3,5/4)-trihydroxycyclohexane-1,2-dione hydrolase): 4 of 4 genomes (ABC0425, BSU39730, BLi04248, RBAM_036750)
- iolE (Inosose dehydratase (EC 4.2.1.44)): 4 of 4 genomes (ABC0426, BSU39720, BLi04247, RBAM_036740)
- iolG (Myo-inositol 2-dehydrogenase 1 (EC 1.1.1.18)): 4 of 4 genomes (ABC0427, BSU39700, BLi04245, RBAM_036720)
- iolJ (5-keto-2-deoxy-D-gluconate-6 phosphate aldolase (EC 4.1.2.29)): 4 of 4 genomes (ABC0428, BSU39670, BLi04242, RBAM_036690)
- iolR (Transcriptional regulator of myo-inositol utilization, DeoR family): 4 of 4 genomes (ABC0421, BSU39770, BLi04252, RBAM_036790)
- iolS (Oxidoreductase): 3 of 4 genomes (BSU39780, BLi04253, RBAM_036800)
- iolF (Minor myo-inositol transporter IolF): 3 of 4 genomes (BSU39710, BLi04246, RBAM_036730)
- iolH (putative sugar-phosphate epimerase/isomerase IolH): 3 of 4 genomes (BSU39690, BLi04244, RBAM_036710)
- iolI (Inosose isomerase (EC 5.3.99.-)): 3 of 4 genomes (BSU39680, BLi04243, RBAM_036700)
- iolX (Scyllo-inositol dehydrogenase (EC 1.1.1.-)): 1 of 4 genomes (ABC0429)
